Type: complex
Organism: Homo sapiens

Curated causal relations that act on it:
1. TRAPPC1 (Trafficking protein particle complex subunit 1) is a component of [this complex].
  Evidence (PMID 27066478; Homo sapiens): Transport protein particle (TRAPP; also known as trafficking protein particle), a multimeric guanine nucleotide-exchange factor for the yeast GTPase Ypt1 and its mammalian homologue, RAB1, regulates multiple membrane trafficking pathways. TRAPP complexes exist in three forms, each of which activates Ypt1 or RAB1 through a common core of subunits and regulates complex localization through distinct subunits. Whereas TRAPPI and TRAPPII tether coated vesicles during endoplasmic reticulum to Golgi and intra-Golgi traffic, respectively, TRAPPIII has recently been shown to be required for autophagy.
2. TRAPPC11 (Trafficking protein particle complex subunit 11) is a component of [this complex].
  Evidence (PMID 27066478; Homo sapiens): Transport protein particle (TRAPP; also known as trafficking protein particle), a multimeric guanine nucleotide-exchange factor for the yeast GTPase Ypt1 and its mammalian homologue, RAB1, regulates multiple membrane trafficking pathways. TRAPP complexes exist in three forms, each of which activates Ypt1 or RAB1 through a common core of subunits and regulates complex localization through distinct subunits. Whereas TRAPPI and TRAPPII tether coated vesicles during endoplasmic reticulum to Golgi and intra-Golgi traffic, respectively, TRAPPIII has recently been shown to be required for autophagy.
3. TRAPPC12 (Trafficking protein particle complex subunit 12) is a component of [this complex].
  Evidence (PMID 27066478; Homo sapiens): Transport protein particle (TRAPP; also known as trafficking protein particle), a multimeric guanine nucleotide-exchange factor for the yeast GTPase Ypt1 and its mammalian homologue, RAB1, regulates multiple membrane trafficking pathways. TRAPP complexes exist in three forms, each of which activates Ypt1 or RAB1 through a common core of subunits and regulates complex localization through distinct subunits. Whereas TRAPPI and TRAPPII tether coated vesicles during endoplasmic reticulum to Golgi and intra-Golgi traffic, respectively, TRAPPIII has recently been shown to be required for autophagy.
4. TRAPPC2B (Trafficking protein particle complex subunit 2B) is a component of [this complex].
  Evidence (PMID 27066478; Homo sapiens): Transport protein particle (TRAPP; also known as trafficking protein particle), a multimeric guanine nucleotide-exchange factor for the yeast GTPase Ypt1 and its mammalian homologue, RAB1, regulates multiple membrane trafficking pathways. TRAPP complexes exist in three forms, each of which activates Ypt1 or RAB1 through a common core of subunits and regulates complex localization through distinct subunits. Whereas TRAPPI and TRAPPII tether coated vesicles during endoplasmic reticulum to Golgi and intra-Golgi traffic, respectively, TRAPPIII has recently been shown to be required for autophagy.
5. TRAPPC2L (Trafficking protein particle complex subunit 2-like protein) is a component of [this complex].
  Evidence (PMID 27066478; Homo sapiens): Transport protein particle (TRAPP; also known as trafficking protein particle), a multimeric guanine nucleotide-exchange factor for the yeast GTPase Ypt1 and its mammalian homologue, RAB1, regulates multiple membrane trafficking pathways. TRAPP complexes exist in three forms, each of which activates Ypt1 or RAB1 through a common core of subunits and regulates complex localization through distinct subunits. Whereas TRAPPI and TRAPPII tether coated vesicles during endoplasmic reticulum to Golgi and intra-Golgi traffic, respectively, TRAPPIII has recently been shown to be required for autophagy.
6. TRAPPC3 (Trafficking protein particle complex subunit 3) is a component of [this complex].
  Evidence (PMID 27066478; Homo sapiens): Transport protein particle (TRAPP; also known as trafficking protein particle), a multimeric guanine nucleotide-exchange factor for the yeast GTPase Ypt1 and its mammalian homologue, RAB1, regulates multiple membrane trafficking pathways. TRAPP complexes exist in three forms, each of which activates Ypt1 or RAB1 through a common core of subunits and regulates complex localization through distinct subunits. Whereas TRAPPI and TRAPPII tether coated vesicles during endoplasmic reticulum to Golgi and intra-Golgi traffic, respectively, TRAPPIII has recently been shown to be required for autophagy.
7. TRAPPC4 (Trafficking protein particle complex subunit 4) is a component of [this complex].
  Evidence (PMID 27066478; Homo sapiens): Transport protein particle (TRAPP; also known as trafficking protein particle), a multimeric guanine nucleotide-exchange factor for the yeast GTPase Ypt1 and its mammalian homologue, RAB1, regulates multiple membrane trafficking pathways. TRAPP complexes exist in three forms, each of which activates Ypt1 or RAB1 through a common core of subunits and regulates complex localization through distinct subunits. Whereas TRAPPI and TRAPPII tether coated vesicles during endoplasmic reticulum to Golgi and intra-Golgi traffic, respectively, TRAPPIII has recently been shown to be required for autophagy.
8. TRAPPC5 (Trafficking protein particle complex subunit 5) is a component of [this complex].
  Evidence (PMID 27066478; Homo sapiens): Transport protein particle (TRAPP; also known as trafficking protein particle), a multimeric guanine nucleotide-exchange factor for the yeast GTPase Ypt1 and its mammalian homologue, RAB1, regulates multiple membrane trafficking pathways. TRAPP complexes exist in three forms, each of which activates Ypt1 or RAB1 through a common core of subunits and regulates complex localization through distinct subunits. Whereas TRAPPI and TRAPPII tether coated vesicles during endoplasmic reticulum to Golgi and intra-Golgi traffic, respectively, TRAPPIII has recently been shown to be required for autophagy.
9. TRAPPC6A (Trafficking protein particle complex subunit 6A) is a component of [this complex].
  Evidence (PMID 27066478; Homo sapiens): Transport protein particle (TRAPP; also known as trafficking protein particle), a multimeric guanine nucleotide-exchange factor for the yeast GTPase Ypt1 and its mammalian homologue, RAB1, regulates multiple membrane trafficking pathways. TRAPP complexes exist in three forms, each of which activates Ypt1 or RAB1 through a common core of subunits and regulates complex localization through distinct subunits. Whereas TRAPPI and TRAPPII tether coated vesicles during endoplasmic reticulum to Golgi and intra-Golgi traffic, respectively, TRAPPIII has recently been shown to be required for autophagy.
10. TRAPPC8 (Trafficking protein particle complex subunit 8) is a component of [this complex].
  Evidence (PMID 27066478; Homo sapiens): Transport protein particle (TRAPP; also known as trafficking protein particle), a multimeric guanine nucleotide-exchange factor for the yeast GTPase Ypt1 and its mammalian homologue, RAB1, regulates multiple membrane trafficking pathways. TRAPP complexes exist in three forms, each of which activates Ypt1 or RAB1 through a common core of subunits and regulates complex localization through distinct subunits. Whereas TRAPPI and TRAPPII tether coated vesicles during endoplasmic reticulum to Golgi and intra-Golgi traffic, respectively, TRAPPIII has recently been shown to be required for autophagy.

Regulated entity: TRAPP III complex, TRAPPC2B variant
Identifier: SIGNOR-C569
Members: TRAPPC2L, TRAPPC3, TRAPPC2B, TRAPPC11, TRAPPC4, TRAPPC8, TRAPPC1, TRAPPC12, TRAPPC5, TRAPPC6A